CWF19L2 (CWF19-like 2, cell cycle control (S. pombe))
Signalling relations curated in SPIKE. Organism: Homo sapiens.

Interacts with: C1QBP (IP) [PMID 16713569]